# ATP-dependent lipid A-core flippase (gene MSBA, UniProt Q5PGH0, HMDBP13826); also called Lipid A export ATP-binding/permease protein MsbA

Organism: Salmonella enterica subsp. enterica serovar Paratyphi A str. ATCC 9150
EC: 7.5.2.6
Specific function: Involved in lipopolysaccharide (LPS) biosynthesis. Translocates lipid A-core from the inner to the outer leaflet of the inner membrane. Transmembrane domains (TMD) form a pore in the inner membrane and the ATP-binding domain (NBD) is responsible for energy generation.
Domains: ABC_tran (PF00005), ABC_membrane (PF00664)

## Pathways
ABC transporters (map02010)

## Associated metabolites
Lipopolysaccharide

## Gene Ontology
Cellular component: integral to membrane; plasma membrane
Molecular function: ATP binding; ATPase-coupled lipid transmembrane transporter activity

## References
PMID 15531882